SynGO synapse annotation of Mob4
Organism: Mus musculus
Type: Gene Ontology causal activity model
Rationale: Figures 3-10: extensive immunogold EM showed Phocein (MOB4) localization to postsynapses (but never presynaptic terminals). subcellular localization was observed throughout the dendritic spine. authors summarize; "The present immunocytochemical study shows that phocein is strictly targeted to the dendritic spines of hippocampal pyramidal neurons and cerebellar Purkinje cells that establish asymmetric synapses with excitatory afferents in the adult brain.". Experimental description: rats and mice were used. E.g. Figure 6 legend: "Preembedding and postembedding immunogold detection of phocein in the cerebellar cortex of the adult rat and mouse.". We annotate against mouse (better annotated species in uniprot). antibody: "Rabbit polyclonal anti-phocein and anti-SG2NA antiserums were raised in our laboratory against affinity-purified full-length rat phocein fused to GST (GST-phocein)" To confirm Phocein as an alias of gene MOB4; Phocein characterization in PMID:17853115 links to GenBank record AJ132008 --> uniprot Q9QYW3 --> gene MOB4

Annotated activities:
1. activity of Mob4 [PMID 16440294]
   occurs in: postsynapse (part of glutamatergic synapse (part of hippocampal formation)) [PMID 16440294]
2. activity of Mob4 [PMID 16440294]
   occurs in: postsynapse (part of glutamatergic synapse (part of cerebellum)) [PMID 16440294]

Gene products: Mob4